The role of Wnt, Notch, TGFB and Hif-1A signalling in hepatocytes, cholangiocytes and liver progenitor cells in hepatocarcinogenesis
The roles of transforming growth factor-β, Wnt, Notch and hypoxia on liver progenitor cells in primary liver tumours. ELIENE BOGAERTS, et al. Int J Oncol. 2014 Apr;44(4):1015-1022. PMC3977811, F1

Schematic representation of the role of Wnt, Notch, TGF-β and Hif-1α signalling in hepatocytes, cholangiocytes and liver progenitor cells in hepatocarcinogenesis. The cell growth promoting effects of the Wnt and Notch pathways on hepatocytes and cholangiocytes, respectively, as well as their differential role on liver progenitor cells. The complicated dual role of TGF-β as guardian of cell cycle control, as well as its tumour promoting and invasion and metastasis inducing potential in all cell types is visualised. Finally, the complex interactions between these three pathways, and the possible influence of the HIF-1 pathway is presented.

Candidate Homo sapiens genes, from OCR of the figure and alias matching: EPAS1, NOTCH4, HIF3A, WNT5A, WNT9A, HIF1A, ARNT, WNT6, WNT7A, WNT7B, NOTCH2, WNT8B, WNT11, NOTCH1, WNT2, NOTCH3, WNT9B, WNT8A, WNT10A, WNT10B, WNT1, WNT3, ARNT2, WNT5B, WNT2B, WNT4, WNT3A, TGFB3, TGFB1, TGFB2, WNT16
